Reactive Oxygen Species (part 6 of 19)
Homo sapiens, Comparative Toxicogenomics Database, MeSH D017382

- [[Reactive Oxygen Species results in increased oxidation of dimethylselenide] which results in decreased ncRNA transcription] which results in decreased expression of CDC42BPG mRNA, in Lung, Epithelial Cells, Cell Line (PMID 33656867)
- [[Reactive Oxygen Species results in increased oxidation of dimethylselenide] which results in decreased ncRNA transcription] which results in decreased expression of DCLK3 mRNA, in Lung, Epithelial Cells, Cell Line (PMID 33656867)
- [[Reactive Oxygen Species results in increased oxidation of dimethylselenide] which results in decreased ncRNA transcription] which results in decreased expression of GAREML mRNA, in Lung, Epithelial Cells, Cell Line (PMID 33656867)
- [[Reactive Oxygen Species results in increased oxidation of dimethylselenide] which results in decreased ncRNA transcription] which results in decreased expression of HDGF mRNA, in Lung, Epithelial Cells, Cell Line (PMID 33656867)
- [[Reactive Oxygen Species results in increased oxidation of dimethylselenide] which results in decreased ncRNA transcription] which results in decreased expression of HECW2 mRNA, in Lung, Epithelial Cells, Cell Line (PMID 33656867)
- [[Reactive Oxygen Species results in increased oxidation of dimethylselenide] which results in decreased ncRNA transcription] which results in decreased expression of IGF2 mRNA, in Lung, Epithelial Cells, Cell Line (PMID 33656867)
- [[Reactive Oxygen Species results in increased oxidation of dimethylselenide] which results in decreased ncRNA transcription] which results in decreased expression of IQSEC3 mRNA, in Lung, Epithelial Cells, Cell Line (PMID 33656867)
- [[Reactive Oxygen Species results in increased oxidation of dimethylselenide] which results in decreased ncRNA transcription] which results in decreased expression of KIAA1614 mRNA, in Lung, Epithelial Cells, Cell Line (PMID 33656867)
- [[Reactive Oxygen Species results in increased oxidation of dimethylselenide] which results in decreased ncRNA transcription] which results in decreased expression of KRT15 mRNA, in Lung, Epithelial Cells, Cell Line (PMID 33656867)
- [[Reactive Oxygen Species results in increased oxidation of dimethylselenide] which results in decreased ncRNA transcription] which results in decreased expression of LMTK3 mRNA, in Lung, Epithelial Cells, Cell Line (PMID 33656867)
- [[Reactive Oxygen Species results in increased oxidation of dimethylselenide] which results in decreased ncRNA transcription] which results in decreased expression of MAPK8IP2 mRNA, in Lung, Epithelial Cells, Cell Line (PMID 33656867)
- [[Reactive Oxygen Species results in increased oxidation of dimethylselenide] which results in decreased ncRNA transcription] which results in decreased expression of PARD6G mRNA, in Lung, Epithelial Cells, Cell Line (PMID 33656867)
- [[Reactive Oxygen Species results in increased oxidation of dimethylselenide] which results in decreased ncRNA transcription] which results in decreased expression of PEAR1 mRNA, in Lung, Epithelial Cells, Cell Line (PMID 33656867)
- [[Reactive Oxygen Species results in increased oxidation of dimethylselenide] which results in decreased ncRNA transcription] which results in decreased expression of PTCH1 mRNA, in Lung, Epithelial Cells, Cell Line (PMID 33656867)
- [[Reactive Oxygen Species results in increased oxidation of dimethylselenide] which results in decreased ncRNA transcription] which results in decreased expression of PTRH1 mRNA, in Lung, Epithelial Cells, Cell Line (PMID 33656867)
- [[Reactive Oxygen Species results in increased oxidation of dimethylselenide] which results in decreased ncRNA transcription] which results in decreased expression of RUNDC3A mRNA, in Lung, Epithelial Cells, Cell Line (PMID 33656867)
- [[Reactive Oxygen Species results in increased oxidation of dimethylselenide] which results in decreased ncRNA transcription] which results in decreased expression of TNFRSF21 mRNA, in Lung, Epithelial Cells, Cell Line (PMID 33656867)
- [[Reactive Oxygen Species results in increased oxidation of dimethylselenide] which results in decreased ncRNA transcription] which results in decreased expression of ZNF683 mRNA, in Lung, Epithelial Cells, Cell Line (PMID 33656867)
- [[Reactive Oxygen Species results in increased oxidation of dimethylselenide] which results in decreased ncRNA transcription] which results in increased expression of ADCY1 mRNA, in Lung, Epithelial Cells, Cell Line (PMID 33656867)
- [[Reactive Oxygen Species results in increased oxidation of dimethylselenide] which results in decreased ncRNA transcription] which results in increased expression of ADIRF-AS1 mRNA, in Lung, Epithelial Cells, Cell Line (PMID 33656867)
- [[Reactive Oxygen Species results in increased oxidation of dimethylselenide] which results in decreased ncRNA transcription] which results in increased expression of ALG3 mRNA, in Lung, Epithelial Cells, Cell Line (PMID 33656867)
- [[Reactive Oxygen Species results in increased oxidation of dimethylselenide] which results in decreased ncRNA transcription] which results in increased expression of AMER1 mRNA, in Lung, Epithelial Cells, Cell Line (PMID 33656867)
- [[Reactive Oxygen Species results in increased oxidation of dimethylselenide] which results in decreased ncRNA transcription] which results in increased expression of AMHR2 mRNA, in Lung, Epithelial Cells, Cell Line (PMID 33656867)
- [[Reactive Oxygen Species results in increased oxidation of dimethylselenide] which results in decreased ncRNA transcription] which results in increased expression of ANKRD24 mRNA, in Lung, Epithelial Cells, Cell Line (PMID 33656867)
- [[Reactive Oxygen Species results in increased oxidation of dimethylselenide] which results in decreased ncRNA transcription] which results in increased expression of ARFGAP1 mRNA, in Lung, Epithelial Cells, Cell Line (PMID 33656867)
- [[Reactive Oxygen Species results in increased oxidation of dimethylselenide] which results in decreased ncRNA transcription] which results in increased expression of ARK2C mRNA, in Lung, Epithelial Cells, Cell Line (PMID 33656867)
- [[Reactive Oxygen Species results in increased oxidation of dimethylselenide] which results in decreased ncRNA transcription] which results in increased expression of CDK5R2 mRNA, in Lung, Epithelial Cells, Cell Line (PMID 33656867)
- [[Reactive Oxygen Species results in increased oxidation of dimethylselenide] which results in decreased ncRNA transcription] which results in increased expression of CDKN1A mRNA, in Lung, Epithelial Cells, Cell Line (PMID 33656867)
- [[Reactive Oxygen Species results in increased oxidation of dimethylselenide] which results in decreased ncRNA transcription] which results in increased expression of CGB7 mRNA, in Lung, Epithelial Cells, Cell Line (PMID 33656867)
- [[Reactive Oxygen Species results in increased oxidation of dimethylselenide] which results in decreased ncRNA transcription] which results in increased expression of CHRD mRNA, in Lung, Epithelial Cells, Cell Line (PMID 33656867)
- [[Reactive Oxygen Species results in increased oxidation of dimethylselenide] which results in decreased ncRNA transcription] which results in increased expression of CPM mRNA, in Lung, Epithelial Cells, Cell Line (PMID 33656867)
- [[Reactive Oxygen Species results in increased oxidation of dimethylselenide] which results in decreased ncRNA transcription] which results in increased expression of CREB5 mRNA, in Lung, Epithelial Cells, Cell Line (PMID 33656867)
- [[Reactive Oxygen Species results in increased oxidation of dimethylselenide] which results in decreased ncRNA transcription] which results in increased expression of DHODH mRNA, in Lung, Epithelial Cells, Cell Line (PMID 33656867)
- [[Reactive Oxygen Species results in increased oxidation of dimethylselenide] which results in decreased ncRNA transcription] which results in increased expression of ETFDH mRNA, in Lung, Epithelial Cells, Cell Line (PMID 33656867)
- [[Reactive Oxygen Species results in increased oxidation of dimethylselenide] which results in decreased ncRNA transcription] which results in increased expression of FAM84B mRNA, in Lung, Epithelial Cells, Cell Line (PMID 33656867)
- [[Reactive Oxygen Species results in increased oxidation of dimethylselenide] which results in decreased ncRNA transcription] which results in increased expression of FLG2 mRNA, in Lung, Epithelial Cells, Cell Line (PMID 33656867)
- [[Reactive Oxygen Species results in increased oxidation of dimethylselenide] which results in decreased ncRNA transcription] which results in increased expression of HMGCS1 mRNA, in Lung, Epithelial Cells, Cell Line (PMID 33656867)
- [[Reactive Oxygen Species results in increased oxidation of dimethylselenide] which results in decreased ncRNA transcription] which results in increased expression of ICOSLG mRNA, in Lung, Epithelial Cells, Cell Line (PMID 33656867)
- [[Reactive Oxygen Species results in increased oxidation of dimethylselenide] which results in decreased ncRNA transcription] which results in increased expression of IGFALS mRNA, in Lung, Epithelial Cells, Cell Line (PMID 33656867)
- [[Reactive Oxygen Species results in increased oxidation of dimethylselenide] which results in decreased ncRNA transcription] which results in increased expression of INPP5J mRNA, in Lung, Epithelial Cells, Cell Line (PMID 33656867)
- [[Reactive Oxygen Species results in increased oxidation of dimethylselenide] which results in decreased ncRNA transcription] which results in increased expression of LHX3 mRNA, in Lung, Epithelial Cells, Cell Line (PMID 33656867)
- [[Reactive Oxygen Species results in increased oxidation of dimethylselenide] which results in decreased ncRNA transcription] which results in increased expression of MID1IP1 mRNA, in Lung, Epithelial Cells, Cell Line (PMID 33656867)
- [[Reactive Oxygen Species results in increased oxidation of dimethylselenide] which results in decreased ncRNA transcription] which results in increased expression of MMP24 mRNA, in Lung, Epithelial Cells, Cell Line (PMID 33656867)
- [[Reactive Oxygen Species results in increased oxidation of dimethylselenide] which results in decreased ncRNA transcription] which results in increased expression of MSN mRNA, in Lung, Epithelial Cells, Cell Line (PMID 33656867)
- [[Reactive Oxygen Species results in increased oxidation of dimethylselenide] which results in decreased ncRNA transcription] which results in increased expression of MYBBP1A mRNA, in Lung, Epithelial Cells, Cell Line (PMID 33656867)
- [[Reactive Oxygen Species results in increased oxidation of dimethylselenide] which results in decreased ncRNA transcription] which results in increased expression of NLN mRNA, in Lung, Epithelial Cells, Cell Line (PMID 33656867)
- [[Reactive Oxygen Species results in increased oxidation of dimethylselenide] which results in decreased ncRNA transcription] which results in increased expression of NTF4 mRNA, in Lung, Epithelial Cells, Cell Line (PMID 33656867)
- [[Reactive Oxygen Species results in increased oxidation of dimethylselenide] which results in decreased ncRNA transcription] which results in increased expression of PRPH mRNA, in Lung, Epithelial Cells, Cell Line (PMID 33656867)
- [[Reactive Oxygen Species results in increased oxidation of dimethylselenide] which results in decreased ncRNA transcription] which results in increased expression of PRRX2 mRNA, in Lung, Epithelial Cells, Cell Line (PMID 33656867)
- [[Reactive Oxygen Species results in increased oxidation of dimethylselenide] which results in decreased ncRNA transcription] which results in increased expression of S100A1 mRNA, in Lung, Epithelial Cells, Cell Line (PMID 33656867)
- [[Reactive Oxygen Species results in increased oxidation of dimethylselenide] which results in decreased ncRNA transcription] which results in increased expression of SCAMP5 mRNA, in Lung, Epithelial Cells, Cell Line (PMID 33656867)
- [[Reactive Oxygen Species results in increased oxidation of dimethylselenide] which results in decreased ncRNA transcription] which results in increased expression of SRCIN1 mRNA, in Lung, Epithelial Cells, Cell Line (PMID 33656867)
- [[Reactive Oxygen Species results in increased oxidation of dimethylselenide] which results in decreased ncRNA transcription] which results in increased expression of STARD13 mRNA, in Lung, Epithelial Cells, Cell Line (PMID 33656867)
- [[Reactive Oxygen Species results in increased oxidation of dimethylselenide] which results in decreased ncRNA transcription] which results in increased expression of TBXA2R mRNA, in Lung, Epithelial Cells, Cell Line (PMID 33656867)
- [[Reactive Oxygen Species results in increased oxidation of dimethylselenide] which results in decreased ncRNA transcription] which results in increased expression of TET2 mRNA, in Lung, Epithelial Cells, Cell Line (PMID 33656867)
- [[Reactive Oxygen Species results in increased oxidation of dimethylselenide] which results in decreased ncRNA transcription] which results in increased expression of THSD4 mRNA, in Lung, Epithelial Cells, Cell Line (PMID 33656867)
- [[Reactive Oxygen Species results in increased oxidation of dimethylselenide] which results in decreased ncRNA transcription] which results in increased expression of TNRC18 mRNA, in Lung, Epithelial Cells, Cell Line (PMID 33656867)
- [[Reactive Oxygen Species results in increased oxidation of dimethylselenide] which results in decreased ncRNA transcription] which results in increased expression of UCN2 mRNA, in Lung, Epithelial Cells, Cell Line (PMID 33656867)
- [[Reactive Oxygen Species results in increased oxidation of dimethylselenide] which results in decreased ncRNA transcription] which results in increased expression of YWHAZ mRNA, in Lung, Epithelial Cells, Cell Line (PMID 33656867)
- [[Reactive Oxygen Species results in increased oxidation of dimethylselenide] which results in decreased ncRNA transcription] which results in increased expression of ZBTB43 mRNA, in Lung, Epithelial Cells, Cell Line (PMID 33656867)
- [[Reactive Oxygen Species results in increased oxidation of dimethylselenide] which results in decreased ncRNA transcription] which results in increased expression of ZNF746 mRNA, in Lung, Epithelial Cells, Cell Line (PMID 33656867)
- [[Reactive Oxygen Species results in increased oxidation of dimethylselenide] which results in increased ncRNA transcription] which affects the expression of AAK1 mRNA, in Lung, Epithelial Cells, Cell Line (PMID 33656867)
- [[Reactive Oxygen Species results in increased oxidation of dimethylselenide] which results in increased ncRNA transcription] which affects the expression of MPP6 mRNA, in Lung, Epithelial Cells, Cell Line (PMID 33656867)
- [[Reactive Oxygen Species results in increased oxidation of dimethylselenide] which results in increased ncRNA transcription] which affects the expression of TEP1 mRNA, in Lung, Epithelial Cells, Cell Line (PMID 33656867)
- [[Reactive Oxygen Species results in increased oxidation of dimethylselenide] which results in increased ncRNA transcription] which affects the expression of TP53INP2 mRNA, in Lung, Epithelial Cells, Cell Line (PMID 33656867)
- [[Reactive Oxygen Species results in increased oxidation of dimethylselenide] which results in increased ncRNA transcription] which results in decreased expression of ACHE mRNA, in Lung, Epithelial Cells, Cell Line (PMID 33656867)
- [[Reactive Oxygen Species results in increased oxidation of dimethylselenide] which results in increased ncRNA transcription] which results in decreased expression of CCDC157 mRNA, in Lung, Epithelial Cells, Cell Line (PMID 33656867)
- [[Reactive Oxygen Species results in increased oxidation of dimethylselenide] which results in increased ncRNA transcription] which results in decreased expression of CDH8 mRNA, in Lung, Epithelial Cells, Cell Line (PMID 33656867)
- [[Reactive Oxygen Species results in increased oxidation of dimethylselenide] which results in increased ncRNA transcription] which results in decreased expression of COL6A3 mRNA, in Lung, Epithelial Cells, Cell Line (PMID 33656867)
- [[Reactive Oxygen Species results in increased oxidation of dimethylselenide] which results in increased ncRNA transcription] which results in decreased expression of CPA4 mRNA, in Lung, Epithelial Cells, Cell Line (PMID 33656867)
- [[Reactive Oxygen Species results in increased oxidation of dimethylselenide] which results in increased ncRNA transcription] which results in decreased expression of DDX59 mRNA, in Lung, Epithelial Cells, Cell Line (PMID 33656867)
- [[Reactive Oxygen Species results in increased oxidation of dimethylselenide] which results in increased ncRNA transcription] which results in decreased expression of DRAXIN mRNA, in Lung, Epithelial Cells, Cell Line (PMID 33656867)
- [[Reactive Oxygen Species results in increased oxidation of dimethylselenide] which results in increased ncRNA transcription] which results in decreased expression of EMP3 mRNA, in Lung, Epithelial Cells, Cell Line (PMID 33656867)
- [[Reactive Oxygen Species results in increased oxidation of dimethylselenide] which results in increased ncRNA transcription] which results in decreased expression of EXT1 mRNA, in Lung, Epithelial Cells, Cell Line (PMID 33656867)
- [[Reactive Oxygen Species results in increased oxidation of dimethylselenide] which results in increased ncRNA transcription] which results in decreased expression of FGF2 mRNA, in Lung, Epithelial Cells, Cell Line (PMID 33656867)
- [[Reactive Oxygen Species results in increased oxidation of dimethylselenide] which results in increased ncRNA transcription] which results in decreased expression of GXYLT1 mRNA, in Lung, Epithelial Cells, Cell Line (PMID 33656867)
- [[Reactive Oxygen Species results in increased oxidation of dimethylselenide] which results in increased ncRNA transcription] which results in decreased expression of NPTXR mRNA, in Lung, Epithelial Cells, Cell Line (PMID 33656867)
- [[Reactive Oxygen Species results in increased oxidation of dimethylselenide] which results in increased ncRNA transcription] which results in decreased expression of OTP mRNA, in Lung, Epithelial Cells, Cell Line (PMID 33656867)
- [[Reactive Oxygen Species results in increased oxidation of dimethylselenide] which results in increased ncRNA transcription] which results in decreased expression of PNMA2 mRNA, in Lung, Epithelial Cells, Cell Line (PMID 33656867)
- [[Reactive Oxygen Species results in increased oxidation of dimethylselenide] which results in increased ncRNA transcription] which results in decreased expression of RET mRNA, in Lung, Epithelial Cells, Cell Line (PMID 33656867)
- [[Reactive Oxygen Species results in increased oxidation of dimethylselenide] which results in increased ncRNA transcription] which results in decreased expression of RSU1 mRNA, in Lung, Epithelial Cells, Cell Line (PMID 33656867)
- [[Reactive Oxygen Species results in increased oxidation of dimethylselenide] which results in increased ncRNA transcription] which results in decreased expression of SH2D4B mRNA, in Lung, Epithelial Cells, Cell Line (PMID 33656867)
- [[Reactive Oxygen Species results in increased oxidation of dimethylselenide] which results in increased ncRNA transcription] which results in decreased expression of STC1 mRNA, in Lung, Epithelial Cells, Cell Line (PMID 33656867)
- [[Reactive Oxygen Species results in increased oxidation of dimethylselenide] which results in increased ncRNA transcription] which results in decreased expression of TSLP mRNA, in Lung, Epithelial Cells, Cell Line (PMID 33656867)
- [[Reactive Oxygen Species results in increased oxidation of dimethylselenide] which results in increased ncRNA transcription] which results in decreased expression of VSIG1 mRNA, in Lung, Epithelial Cells, Cell Line (PMID 33656867)
- [[Reactive Oxygen Species results in increased oxidation of dimethylselenide] which results in increased ncRNA transcription] which results in decreased expression of ZNF660 mRNA, in Lung, Epithelial Cells, Cell Line (PMID 33656867)
- [[Reactive Oxygen Species results in increased oxidation of dimethylselenide] which results in increased ncRNA transcription] which results in decreased expression of ZNF697 mRNA, in Lung, Epithelial Cells, Cell Line (PMID 33656867)
- [[Reactive Oxygen Species results in increased oxidation of dimethylselenide] which results in increased ncRNA transcription] which results in increased expression of ADAMTS2 mRNA, in Lung, Epithelial Cells, Cell Line (PMID 33656867)
- [[Reactive Oxygen Species results in increased oxidation of dimethylselenide] which results in increased ncRNA transcription] which results in increased expression of ADGRE2 mRNA, in Lung, Epithelial Cells, Cell Line (PMID 33656867)
- [[Reactive Oxygen Species results in increased oxidation of dimethylselenide] which results in increased ncRNA transcription] which results in increased expression of ADISSP mRNA, in Lung, Epithelial Cells, Cell Line (PMID 33656867)
- [[Reactive Oxygen Species results in increased oxidation of dimethylselenide] which results in increased ncRNA transcription] which results in increased expression of AKAP1 mRNA, in Lung, Epithelial Cells, Cell Line (PMID 33656867)
- [[Reactive Oxygen Species results in increased oxidation of dimethylselenide] which results in increased ncRNA transcription] which results in increased expression of CHST1 mRNA, in Lung, Epithelial Cells, Cell Line (PMID 33656867)
- [[Reactive Oxygen Species results in increased oxidation of dimethylselenide] which results in increased ncRNA transcription] which results in increased expression of CIMAP3 mRNA, in Lung, Epithelial Cells, Cell Line (PMID 33656867)
- [[Reactive Oxygen Species results in increased oxidation of dimethylselenide] which results in increased ncRNA transcription] which results in increased expression of COL5A3 mRNA, in Lung, Epithelial Cells, Cell Line (PMID 33656867)
- [[Reactive Oxygen Species results in increased oxidation of dimethylselenide] which results in increased ncRNA transcription] which results in increased expression of EEIG1 mRNA, in Lung, Epithelial Cells, Cell Line (PMID 33656867)
- [[Reactive Oxygen Species results in increased oxidation of dimethylselenide] which results in increased ncRNA transcription] which results in increased expression of ERN1 mRNA, in Lung, Epithelial Cells, Cell Line (PMID 33656867)
- [[Reactive Oxygen Species results in increased oxidation of dimethylselenide] which results in increased ncRNA transcription] which results in increased expression of FDXACB1 mRNA, in Lung, Epithelial Cells, Cell Line (PMID 33656867)
- [[Reactive Oxygen Species results in increased oxidation of dimethylselenide] which results in increased ncRNA transcription] which results in increased expression of FSTL4 mRNA, in Lung, Epithelial Cells, Cell Line (PMID 33656867)
- [[Reactive Oxygen Species results in increased oxidation of dimethylselenide] which results in increased ncRNA transcription] which results in increased expression of GLI2 mRNA, in Lung, Epithelial Cells, Cell Line (PMID 33656867)
- [[Reactive Oxygen Species results in increased oxidation of dimethylselenide] which results in increased ncRNA transcription] which results in increased expression of GRAMD4 mRNA, in Lung, Epithelial Cells, Cell Line (PMID 33656867)
- [[Reactive Oxygen Species results in increased oxidation of dimethylselenide] which results in increased ncRNA transcription] which results in increased expression of GSDMC mRNA, in Lung, Epithelial Cells, Cell Line (PMID 33656867)
- [[Reactive Oxygen Species results in increased oxidation of dimethylselenide] which results in increased ncRNA transcription] which results in increased expression of HMGCS1 mRNA, in Lung, Epithelial Cells, Cell Line (PMID 33656867)
- [[Reactive Oxygen Species results in increased oxidation of dimethylselenide] which results in increased ncRNA transcription] which results in increased expression of HOXB4 mRNA, in Lung, Epithelial Cells, Cell Line (PMID 33656867)
- [[Reactive Oxygen Species results in increased oxidation of dimethylselenide] which results in increased ncRNA transcription] which results in increased expression of HOXB9 mRNA, in Lung, Epithelial Cells, Cell Line (PMID 33656867)
- [[Reactive Oxygen Species results in increased oxidation of dimethylselenide] which results in increased ncRNA transcription] which results in increased expression of IFNL1 mRNA, in Lung, Epithelial Cells, Cell Line (PMID 33656867)
- [[Reactive Oxygen Species results in increased oxidation of dimethylselenide] which results in increased ncRNA transcription] which results in increased expression of LASP1 mRNA, in Lung, Epithelial Cells, Cell Line (PMID 33656867)
- [[Reactive Oxygen Species results in increased oxidation of dimethylselenide] which results in increased ncRNA transcription] which results in increased expression of LINGO1 mRNA, in Lung, Epithelial Cells, Cell Line (PMID 33656867)
- [[Reactive Oxygen Species results in increased oxidation of dimethylselenide] which results in increased ncRNA transcription] which results in increased expression of LMOD1 mRNA, in Lung, Epithelial Cells, Cell Line (PMID 33656867)
- [[Reactive Oxygen Species results in increased oxidation of dimethylselenide] which results in increased ncRNA transcription] which results in increased expression of LURAP1 mRNA, in Lung, Epithelial Cells, Cell Line (PMID 33656867)
- [[Reactive Oxygen Species results in increased oxidation of dimethylselenide] which results in increased ncRNA transcription] which results in increased expression of MAFB mRNA, in Lung, Epithelial Cells, Cell Line (PMID 33656867)
- [[Reactive Oxygen Species results in increased oxidation of dimethylselenide] which results in increased ncRNA transcription] which results in increased expression of MMP19 mRNA, in Lung, Epithelial Cells, Cell Line (PMID 33656867)
- [[Reactive Oxygen Species results in increased oxidation of dimethylselenide] which results in increased ncRNA transcription] which results in increased expression of MR1 mRNA, in Lung, Epithelial Cells, Cell Line (PMID 33656867)
- [[Reactive Oxygen Species results in increased oxidation of dimethylselenide] which results in increased ncRNA transcription] which results in increased expression of NHS mRNA, in Lung, Epithelial Cells, Cell Line (PMID 33656867)
- [[Reactive Oxygen Species results in increased oxidation of dimethylselenide] which results in increased ncRNA transcription] which results in increased expression of NPIPA1 mRNA, in Lung, Epithelial Cells, Cell Line (PMID 33656867)
- [[Reactive Oxygen Species results in increased oxidation of dimethylselenide] which results in increased ncRNA transcription] which results in increased expression of NPIPB2 mRNA, in Lung, Epithelial Cells, Cell Line (PMID 33656867)
- [[Reactive Oxygen Species results in increased oxidation of dimethylselenide] which results in increased ncRNA transcription] which results in increased expression of PDGFB mRNA, in Lung, Epithelial Cells, Cell Line (PMID 33656867)
- [[Reactive Oxygen Species results in increased oxidation of dimethylselenide] which results in increased ncRNA transcription] which results in increased expression of PDK1 mRNA, in Lung, Epithelial Cells, Cell Line (PMID 33656867)
- [[Reactive Oxygen Species results in increased oxidation of dimethylselenide] which results in increased ncRNA transcription] which results in increased expression of PIANP mRNA, in Lung, Epithelial Cells, Cell Line (PMID 33656867)
- [[Reactive Oxygen Species results in increased oxidation of dimethylselenide] which results in increased ncRNA transcription] which results in increased expression of PLIN4 mRNA, in Lung, Epithelial Cells, Cell Line (PMID 33656867)
- [[Reactive Oxygen Species results in increased oxidation of dimethylselenide] which results in increased ncRNA transcription] which results in increased expression of POPDC2 mRNA, in Lung, Epithelial Cells, Cell Line (PMID 33656867)
- [[Reactive Oxygen Species results in increased oxidation of dimethylselenide] which results in increased ncRNA transcription] which results in increased expression of PTRH2 mRNA, in Lung, Epithelial Cells, Cell Line (PMID 33656867)
- [[Reactive Oxygen Species results in increased oxidation of dimethylselenide] which results in increased ncRNA transcription] which results in increased expression of RIMS4 mRNA, in Lung, Epithelial Cells, Cell Line (PMID 33656867)
- [[Reactive Oxygen Species results in increased oxidation of dimethylselenide] which results in increased ncRNA transcription] which results in increased expression of RPAP2 mRNA, in Lung, Epithelial Cells, Cell Line (PMID 33656867)
- [[Reactive Oxygen Species results in increased oxidation of dimethylselenide] which results in increased ncRNA transcription] which results in increased expression of SHANK2 mRNA, in Lung, Epithelial Cells, Cell Line (PMID 33656867)
- [[Reactive Oxygen Species results in increased oxidation of dimethylselenide] which results in increased ncRNA transcription] which results in increased expression of SHF mRNA, in Lung, Epithelial Cells, Cell Line (PMID 33656867)
- [[Reactive Oxygen Species results in increased oxidation of dimethylselenide] which results in increased ncRNA transcription] which results in increased expression of SLC8A2 mRNA, in Lung, Epithelial Cells, Cell Line (PMID 33656867)
